Bioinformatics Analysis of Publicly Available Single-Nuclei Transcriptomics Alzheimer’s Disease Datasets Reveals APOE Genotype-Specific Changes Across Cell Types in Two Brain Regions
Bioinformatics Analysis of Publicly Available Single-Nuclei Transcriptomics Alzheimer’s Disease Datasets Reveals APOE Genotype-Specific Changes Across Cell Types in Two Brain Regions. Stella A. Belonwu, et al. Front Aging Neurosci. 2022;14:749991. PMC9093608, F7

Enriched disease pathway networks in APOE3/3 and APOE3/4 cells. AD compared to non-AD functionally enriched pathways with a BH adjusted p-value < 0.01 clustered into biological themes for: (A) astrocytes of the prefrontal cortex, (B) microglia of the entorhinal cortex, and (C) prefrontal cortex excitatory (Ex) and inhibitory (In) neurons, and entorhinal cortex undistinguished neurons (Neu). Lines represent gene set overlaps with magnitude showed by thickness.

Possible Homo sapiens genes, matched automatically to the figure's text: PRNP, ASAH1, UNC5D, UNC5B, LINGO1, SHANK3, NRXN1, AHI1, CA1, AIP, ACAN, DOCK2, ERBB2, DPP10
Possible Mus musculus genes, matched automatically to the figure's text: Ad, Prnp, Asah1, Unc5d, Unc5b, Lingo1, Shank3, Nrxn1, Ahi1, alp, Aip, Acan, Dock2, Erbb2, ras, Dpp10
